Organism: Homo sapiens
Source: CORUM
Cell line: MCF7 cells
Purification: coimmunoprecipitation
Reference: PMID 22366926

Subunits (2):
- PIK3R1 (phosphoinositide-3-kinase regulatory subunit 1): Phosphatidylinositol 3-kinase regulatory subunit alpha
- RARA (retinoic acid receptor alpha): Retinoic acid receptor alpha

Complex: PIK3R1-RARA complex
PI3K signalling regulates various cellular processes, including cell survival, growth, proliferation and motility, and is among the most frequently mutated pathways in cancer. In a model it is demonstrated that the expression of PIK3R1 mutated forms in MCF7 cells is responsible of a robust reduction of growth inhibition induced by retinoic acid treatment, due to a significant reduction of the PIK3R1-RARA complex formation. In addition, data demonstrate that retinoic acid treatment causes a significant reduction of motility only in cells expressing PIK3R1 wt, underlying that PIK3R1-Ser83 is essential also for retinoic acid-induced inhibition of migration. Retinoic acid treatment increased the formation of the PIK3R1-RARA complex 4-fold .
Synonyms: GRB1-NR1B1 complex
Functions: regulation of cell growth; nucleus; regulation of DNA-templated transcription; regulation of cell migration; cellular response to hormone stimulus; phosphatidylinositol 3-kinase/protein kinase B signal transduction; cellular response to retinoic acid
Drugs: Using co-immunoprecipitation experiments in MCF7 cells, it was shown that tretinoin (all-trans retinoic acid; atRA) activates formation of the PIK3R1-RARA complex (PMID: 22366926).
